Reactions and enzymes of one metabolic pathway
- no enzyme assigned; 2-glutathionyl-2-methylbut-3-en-1-ol dehydrogenase (EC 1.1.1.398): 2-(glutathion-S-yl)-2-methylbut-3-en-1-ol + NAD+ = 2-(glutathion-S-yl)-2-methylbut-3-enal + NADH + H+
   note: natural substrates
   ids: MetaCyc RXN-17593; BRENDA BR51638
- isoprene-epoxide-glutathione S-transferase (EC 4.4.1.34): 2-(glutathion-S-yl)-2-methylbut-3-en-1-ol = (3R)-3,4-epoxy-3-methylbut-1-ene + glutathione
   note: natural substrates
   ids: MetaCyc RXN-17592; BRENDA BR51784
- alkene monooxygenase (EC 1.14.13.69): isoprene + dioxygen + NADH + H+ = (3R)-3,4-epoxy-3-methylbut-1-ene + H2O + NAD+
   note: natural substrates
   ids: MetaCyc RXN-17591
- no enzyme assigned: 2-(glutathion-S-yl)-2-methylbut-3-enoate + coenzyme A + ATP + reduced two electron carrier = 2-methyl-3-butenoyl-CoA + glutathione + ADP + phosphate + oxidized electron carrier
   note: natural substrates, generic
   ids: MetaCyc RXN-17595
- no enzyme assigned: (2S)-2-methylbutanoyl-CoA + oxidized electron carrier = 2-methyl-3-butenoyl-CoA + reduced two electron carrier
   note: natural substrates, generic
   ids: MetaCyc RXN-17596
- no enzyme assigned; 2-glutathionyl-2-methylbut-3-en-1-ol dehydrogenase (EC 1.1.1.398): 2-(glutathion-S-yl)-2-methylbut-3-enal + NAD+ + H2O = 2-(glutathion-S-yl)-2-methylbut-3-enoate + NADH + H+
   note: natural substrates
   ids: MetaCyc RXN-17594; BRENDA BR51639
Gene names in square brackets are Swiss-Prot proteins with that EC number.

Pathway: isoprene degradation (MetaCyc pathway; reactions matched in BKMS-react)